Relations of Homo sapiens N-monoacetylalkane-alpha,omega-diamine in HumanCyc, through Pathway Commons
These relations were computed from reaction records, so a cited paper may support only one of the underlying steps.

N-monoacetylalkane-alpha,omega-diamine is produced from acetyl-CoA(4-); alkane-alpha,omega-diamine.